AGAP2: pathway-derived functional interactions
Reactome functional interaction network. Organism: Homo sapiens.

- AGAP2 acts on [activation, same complex, shared input] PIK3CA, PIK3R1.
- AGAP2 is acted on by [activation] FYN, NGF, NTRK1.
- AGAP2 is functionally linked, without direction, to [same complex, shared input] EPB41L1, NTN1, UNC5B.